EC 1.5.3.14: polyamine oxidase (propane-1,3-diamine-forming) (BRENDA) (part 2 of 2)
Reaction: spermidine + O2 + H2O = propane-1,3-diamine + 4-aminobutanal + H2O2

Protein in Nicotiana tabacum: studied in [Marina 2008]; cv. cv Petit Havana SR1 [Tisi 2008]
Natural substrates and products in Nicotiana tabacum: spermidine + O2 + H2O -> 1,3-diaminopropane + 4-aminobutanal + H2O2 [Marina 2008, Tisi 2008]; spermine + O2 + H2O -> 1,3-diaminopropane + 1-(3-aminopropylidene)pyrrolidin-1-ium + H2O2 [Marina 2008, Tisi 2008]; H2O2 is the co-substrate for the peroxidase-driven reactions during cell-wall maturation and a key signalling molecule in defence mechanisms [Tisi 2008]
Substrates and products in Nicotiana tabacum: spermidine + O2 + H2O -> 1,3-diaminopropane + 4-aminobutanal + H2O2 (preferred substrate) [Tisi 2008]
Cofactors in Nicotiana tabacum: FAD [Tisi 2008]
Inhibitors (-) in Nicotiana tabacum: 1,19-bis(ethylamino)-5,10,15-triazanonadecane (i.,e. SL-11061, 68% inhibition at 0.5 mM) [Marina 2008]; guazatine (75% inhibition at 0.5 mM) [Marina 2008]; N,N'-diaminoguanidine (about 25% inmhibition at 0.5 mM) [Marina 2008]
Function in Nicotiana tabacum: physiological function (accumulation and further oxidation of free PAs in the leaf apoplast of tobacco plants occurs in a similar, although not identical way during tobacco defense against infection by microorganisms with contrasting pathogenesis strategies. This response affects the pathogens ability to colonize host tissues and results are detrimental for plant defense against necrotrophic pathogens that feed on necrotic tissue) [Marina 2008]
Expression in Nicotiana tabacum: up-regulated (infections with pathogens biotrophic bacterium Pseudomonas viridiflava and necrotrophic fungus Sclerotinia sclerotiorum lead to increased enzyme expression and activity with an increase of apoplastic spermine levels) [Marina 2008]; up-regulated (wounding induces the enzyme) [Tisi 2008]
Localisation in Nicotiana tabacum: apoplast [Marina 2008]; cell wall [Tisi 2008]
Source tissue in Nicotiana tabacum: leaf [Marina 2008, Tisi 2008]
Post-translational modification in Nicotiana tabacum: flavoprotein [Tisi 2008]
Names used in Nicotiana tabacum: PAO [Marina 2008, Tisi 2008]; flavin-containing polyamine oxidase [Tisi 2008]

Protein in Nicotiana tabacum W38: studied in [Marina 2008]
Natural substrates and products in Nicotiana tabacum W38: spermidine + O2 + H2O -> 1,3-diaminopropane + 4-aminobutanal + H2O2 [Marina 2008]; spermine + O2 + H2O -> 1,3-diaminopropane + 1-(3-aminopropylidene)pyrrolidin-1-ium + H2O2 [Marina 2008]

References:
[Marina 2008] Marina, M.; Maiale, S.J.; Rossi, F.R.; Romero, M.F.; Rivas, E.I.; Garriz, A.; Ruiz, O.A.; Pieckenstain, F.L. Apoplastic polyamine oxidation plays different roles in local responses of tobacco to infection by the necrotrophic fungus Sclerotinia sclerotiorum and the biotrophic bacterium Pseudomonas viridiflava (2008), Plant Physiol., 147, 2164-2178.
[Tisi 2008] Tisi, A.; Angelini, R.; Cona, A. Wound healing in plants: Cooperation of copper amine oxidase and flavin-containing polyamine oxidase (2008), Plant Signal. Behav., 3, 204-206.